Polypeptide chain elongation in Xanthobacter versatilis

Class: Protein biosynthesis

Member: Elongation factor P, gene efp (Xaut_2531), UniProt A7IID0
  Location: Cytoplasm
  Function: Involved in peptide bond synthesis. Stimulates efficient translation and peptide-bond synthesis on native or reconstituted 70S ribosomes in vitro. Probably functions indirectly by altering the affinity of the ribosome for aminoacyl-tRNA, thus increasing their reactivity as acceptors for peptidyl transferase.
  Evidence for the pathway: by sequence model
